Organism: Arabidopsis thaliana
Source: PlantGSEA

Genes (18):
TSA1, GSTF12, CAX3, HB-7, RDR2, AT1G52000, BGL2, TT7, ORG1, AT5G03545, MYB47, IMS2, MBP2, DFR, AT5G15500, AT3G28220, AT5G10760, AT2G32870

Genes more than 5 x over expressed in esk1-5 than in wild type (ratio > 2,5) and weakly expressed in wild type (File 1 PubmedID:19061521)

Gene set: BOUCHABKE-COUSSA_ESK1-5/WT(RATIO>25)_UP_WT_DN
Background Drought is a major social and economic problem resulting in huge yield reduction in the field. Today's challenge is to develop plants with reduced water requirements and sTable yields in fluctuating environmental conditions. Arabidopsis thaliana is an excellent model for identifying potential targets for plant breeding. Drought tolerance in the field was successfully conferred to crops by transferring genes from this model species. While involved in a plant genomics programme, which aims to identify new genes responsible for plant response to abiotic stress, we identified ESKIMO1 as a key gene involved in plant water economy as well as cold acclimation and salt tolerance. Esults All esk1 mutants were more tolerant to freezing, after acclimation, than their wild type counterpart. esk1 mutants also showed increased tolerance to mild water deficit for all traits measured. The mutant's improved tolerance to reduced water supply may be explained by its lower transpiration rate and better water use efficiency (WUE), which was assessed by carbon isotope discrimination and gas exchange measurements. esk1 alleles were also shown to be more tolerant to salt stress. Transcriptomic analysis of one mutant line and its wild-type background was carried out. Under control watering conditions a number of genes were differentially expressed between the mutant and the wild type whereas under mild drought stress this list of genes was reduced. Among the genes that were differentially expressed between the wild type and mutant, two functional categories related to the response to stress or biotic and abiotic stimulus were over-represented. Under salt stress conditions, all gene functional categories were represented equally in both the mutant and wild type. Based on this transcriptome analysis we hypothesise that in control conditions the esk1 mutant behaves as if it was exposed to drought stres. Conclusion Overall our findings suggest that the ESKIMO1 gene plays a major role in plant response to water shortage and in whole plant water economy. Further experiments are being undertaken to eluciDate the function of the ESKIMO1 protein and the way it modulates plant water uptake.
Authors: Liming Lai and Xijin Ge
Collection: Literature
